Reaction: H2O + Phosphonoacetate <-> Phosphate + Acetate (SABIO-RK)
Pathways: Metabolic pathways; Microbial metabolism in diverse environments; Phosphonate and phosphinate metabolism
KEGG Reaction: R00318